Relations of Homo sapiens CAPN15 in Comparative Toxicogenomics Database, through Pathway Commons
Pathway Commons computed the links between genes from records about chemicals. Many just mean that two genes share a chemical or a treatment in the cited papers.

CAPN15 has its expression controlled by PIK3CA [PMID 20453058].
CAPN15 is affected by 17beta-estradiol [PMID 23019147, 31614463]; 8-Br-cAMP [PMID 22079614]; Arsenic [PMID 25304211]; N(alpha)-methyl-L-tryptophan [PMID 31054353]; Resveratrol [PMID 23557933]; benzo[a]pyrene [PMID 27901495]; benzo[a]pyrene diol epoxide I [PMID 20382639]; bisphenol A [PMID 31601247]; bortezomib [PMID 20977926]; cadmium atom [PMID 24376830]; caffeine [PMID 35688186]; cobalt dichloride [PMID 19376846]; cyclosporin A [PMID 25562108]; diazinon [PMID 22964155]; dicrotophos [PMID 28302478]; doxorubicin [PMID 29803840]; genistein [PMID 23019147]; nickel atom [PMID 24768652, 25583101]; paracetamol [PMID 21420995]; quercetin [PMID 21632981]; silicon dioxide [PMID 25895662]; sodium arsenite [PMID 29301061, 34032870]; valproic acid [PMID 29154799].